MNXR189468: Hydrolysis of Acetyl-Lysine

Reaction: L-lysine (MNXM1364268) + acetate (MNXM26) = N-acetyl-L-lysine (MNXM587476) + H2O (WATER)
Mass and charge balanced.
Compounds:
- L-lysine (MNXM1364268; chebi:32551), C6H15N2O2, charge 1, SMILES [NH3+]CCCC[C@H]([NH3+])C(=O)[O-]
- acetate (MNXM26; chebi:30089), C2H3O2, charge -1, SMILES CC(=O)[O-]
- N-acetyl-L-lysine (MNXM587476; chebi:61512), C8H16N2O3, charge 0, SMILES CC(=O)N[C@@H](CCCC[NH3+])C(=O)[O-]
- H2O (WATER; mnx:WATER), H2O, charge 0, SMILES [H]O[H]
EC numbers: 3.5.1; 3.5.1.-; 3.5.1.14 (N-acyl-aliphatic-L-amino acid amidohydrolase)

The same reaction in each source database:
- BiGG ACLYSHYc (Hydrolysis of Acetyl-Lysine): Acetate + L-Lysine = H2O H2O + Acetyl-L-Lysine
- Rhea 28598: N-acetyl-L-lysine + H2O = L-lysine + acetate
- SABIO-RK 6420: H2O + N2-Acetyl-L-lysine = L-Lysine + Acetate
- SABIO-RK 8122: H2O + N-Acetyl-L-lysine = L-Lysine + Acetate
- ModelSEED rxn04660 (RXN-5185.c): H2O + N2-Acetyl-L-lysine = Acetate + L-Lysine
- VMH ACLYSHYc: Water + N2-Acetyl-L-lysine => Acetate + L-lysine
